Category: Transcription regulation
Organism: Homo sapiens
Source: Wang, function

Members (39):
BRD7, CASP8AP2, CBY1, CCNH, CTNNBIP1, ID1, ID2, ID3, ID4, KAT5, MAML1, MAML2, MAML3, MED13L, MYF5, NCOA4, NRIP1, NSD1, PATZ1, PAX2, PAX5, PHB2, PIAS1, PIAS2, PIAS3, PIAS4, PLSCR1, POLR2A, PTMA, PYGO1, RUVBL1, SAP18, SAP30, SPEN, SRA1, SRY, STK36, TCF12, TP53BP1